MNXR195128: ureidoglycolate lyase

Reaction: Cinnamamide + glyoxylate = (S)-Cinnamoyl-alpha-hydroxyglycine
Not balanced or not checked.
Compounds:
- Cinnamamide (MNXM1137450; sabiorkM:32099)
- glyoxylate (MNXM69; chebi:36655), C2HO3, charge -1, SMILES O=CC(=O)[O-]
- (S)-Cinnamoyl-alpha-hydroxyglycine (MNXM1137451; sabiorkM:32100)
EC numbers: 4.3.2.3 (ureidoglycolate lyase)

The same reaction in each source database:
- SABIO-RK 15742: (S)-Cinnamoyl-alpha-hydroxyglycine = Glyoxylate + Cinnamamide
